RHEA:86699: isopentadecanoyl-CoA + O2 = (2E)-13-methyltetradecenoyl-CoA + H2O2

Left side:
- isopentadecanoyl-CoA [isopentadecanoyl-CoA(4−)]: CHEBI:70827; formula C36H60N7O17P3S, charge -4; SMILES CC(C)CCCCCCCCCCCC(=O)SCCNC(=O)CCNC(=O)[C@H](O)C(C)(C)COP(=O)([O-])OP(=O)([O-])OC[C@H]1O[C@@H](n2cnc3c(N)ncnc32)[C@H](O)[C@@H]1OP(=O)([O-])[O-]
- O2 [dioxygen]: CHEBI:15379; formula O2, charge 0; SMILES O=O
Right side:
- (2E)-13-methyltetradecenoyl-CoA [(E)-isopentadec-2-enoyl-CoA(4−)]: CHEBI:71460; formula C36H58N7O17P3S, charge -4; SMILES CC(C)CCCCCCCCC/C=C/C(=O)SCCNC(=O)CCNC(=O)[C@H](O)C(C)(C)COP(=O)([O-])OP(=O)([O-])OC[C@H]1O[C@@H](n2cnc3c(N)ncnc32)[C@H](O)[C@@H]1OP(=O)([O-])[O-]
- H2O2 [hydrogen peroxide]: CHEBI:16240; formula H2O2, charge 0; SMILES OO
Reaction SMILES (left to right): CC(C)CCCCCCCCCCCC(=O)SCCNC(=O)CCNC(=O)[C@H](O)C(C)(C)COP(=O)([O-])OP(=O)([O-])OC[C@H]1O[C@@H](N2C=NC3=C2N=CN=C3N)[C@H](O)[C@@H]1OP(=O)([O-])[O-].O=O>>CC(C)CCCCCCCCC/C=C/C(=O)SCCNC(=O)CCNC(=O)[C@H](O)C(C)(C)COP(=O)([O-])OP(=O)([O-])OC[C@H]1O[C@@H](N2C=NC3=C2N=CN=C3N)[C@H](O)[C@@H]1OP(=O)([O-])[O-].[H]OO[H]
Status: preliminary, chemically balanced.
Comment: Part of the peroxisomal beta-oxidation of isoheptadecanoic acid. Inferred from evidence in PubMed=40963015.
Specific form of: a 2,3-saturated acyl-CoA + O2 = a (2E)-enoyl-CoA + H2O2 (RHEA:38959)

Enzymes curated in Swiss-Prot (4 proteins, 4 organisms):
- Homo sapiens (Human): ACOX2, Peroxisomal acyl-coenzyme A oxidase 2 (Q99424; physiological direction left-to-right; by similarity)
- Mus musculus (Mouse): Acox2, Peroxisomal acyl-coenzyme A oxidase 2 (Q9QXD1; physiological direction left-to-right; curator inference; PMID:40963015)
- Oryctolagus cuniculus (Rabbit): ACOX2, Peroxisomal acyl-coenzyme A oxidase 2 (O02767; physiological direction left-to-right; by similarity)
- Rattus norvegicus (Rat): Acox2, Peroxisomal acyl-coenzyme A oxidase 2 (P97562; physiological direction left-to-right; by similarity)

Literature: PMID:40963015
